Pathway: menaquinone biosynthesis
Organism: Rhodococcus opacus (strain B4)

Class: Quinol/quinone metabolism

Member: 2-succinyl-5-enolpyruvyl-6-hydroxy-3-cyclohexene-1-carboxylate synthase, gene menD (ROP_16710), UniProt C1AYZ0, EC 2.2.1.9
  isochorismate + 2-oxoglutarate + H(+) = 5-enolpyruvoyl-6-hydroxy-2-succinyl-cyclohex-3-ene-1-carboxylate + CO2 [RHEA:25593]
  Cofactors: Mg(2+), Mn(2+), thiamine diphosphate
  Function: Catalyzes the thiamine diphosphate-dependent decarboxylation of 2-oxoglutarate and the subsequent addition of the resulting succinic semialdehyde-thiamine pyrophosphate anion to isochorismate to yield 2-succinyl-5-enolpyruvyl-6-hydroxy-3-cyclohexene-1-carboxylate (SEPHCHC).
  Evidence for the pathway: by sequence model
